SynGO synapse annotation of Erbb2
Organism: Mus musculus
Type: Gene Ontology causal activity model
Rationale: Fig.1: "phosphorylated ErbB2 (green; K) and ErbB4 (green; N) are present in VAChT-labeled C boutons (red; L, O); " - Based on the known transmembrane topology of the protein, the "integral component of ... membrane" term was chosen. - The localization to the plasma membrane was inferred from the presumed role of Erbb4 as postsynaptic receptor for Neuregulin-1.. Experimental description: Fig.1: " NRG1-immunopositive spots decorated the soma and proximal dendrites of large MNs at a density of 16.20 ± 2.18/100 μm of somatic perimeter (n=67 somata from P90 mice). "
Gene products: Erbb2

Annotated activities:
1. activity of Erbb2 [PMID 24803543]
   occurs in: presynaptic membrane (part of spinal cord) [PMID 24803543]